# conserved hypothetical protein (PA5022); also called aefA

Organism: Pseudomonas aeruginosa PAO1
Location: Cytoplasmic Membrane
General function: transmembrane transport

## Gene Ontology
Component: membrane
Process: transmembrane transport